Possible Homo sapiens genes, matched automatically to the figure's text: ANGPTL4, APOC3, LPL

Caption: Panel A shows normal physiological function of lipoprotein lipase (LPL) and regulation of LPL by gene products of ANGPTL4, APOC3, and APOA5. LPL, which is both transported across and anchored to capillary endothelial cells by the protein GPIHBP1, normally hydrolyzes the triglycerides that are present in circulating lipoproteins and reduces the plasma triglyceride level. Its activity is reduced by ANGPTL4 and APOC3 and increased by APOA5. Not shown here are other important regulators of LPL activity, including APOC2 and ANGPTL3. Green arrows indicate enhancers, and red blocked arrows indicate inhibitors. IDL denotes intermediate-density lipoprotein, and VLDL very-low-density lipoprotein. Panel B shows altered function of LPL in mutation carriers. Mutations affecting LPL and proteins interacting with LPL are shown, along with expected effect on LPL activity, plasma triglyceride levels, and risk of coronary artery disease. LPL loss of function refers to p.D36N, and gain of function refers to p.S477* (see ). ANGPTL4 loss of function refers to both p.E40K and loss-of-function mutations (). APOC3, and APOA5 loss of function refers to multiple loss-of-function mutations.
Paper: Coding Variation in ANGPTL4, LPL, and SVEP1 and the Risk of Coronary Disease. . N Engl J Med. ;374(12):1134-1144. PMC4850838, F2
Pathway figure: Coding Variation in ANGPTL4, LPL, and SVEP1 and the Risk of Coronary Disease
